D-alanyl-[D-alanyl-carrier protein] + 3 malonyl-CoA + 2 H(+) = (8R)-2,4-dihydroxy-8-methyl isoindolinone + holo-[D-alanyl-carrier protein] + 3 CO2 + 3 CoA + H2O
Rhea reaction RHEA:85755

Left side:
- D-alanyl-[D-alanyl-carrier protein]: GENERIC:14103; reactive part O-(S-D-alanylpantetheine-4'-phosphoryl)-L-serine residue (CHEBI:138620)
- 3 x malonyl-CoA [malonyl-CoA(5−)]: CHEBI:57384; formula C24H33N7O19P3S, charge -5; SMILES CC(C)(COP(=O)([O-])OP(=O)([O-])OC[C@H]1O[C@@H](n2cnc3c(N)ncnc32)[C@H](O)[C@@H]1OP(=O)([O-])[O-])[C@@H](O)C(=O)NCCC(=O)NCCSC(=O)CC(=O)[O-]
- 2 x H(+) [hydron]: CHEBI:15378; formula H, charge 1; SMILES [H+]
Right side:
- (8R)-2,4-dihydroxy-8-methyl isoindolinone: CHEBI:234541; formula C9H9NO3, charge 0; SMILES C[C@H]1NC(=O)c2c(O)cc(O)cc21
- holo-[D-alanyl-carrier protein]: GENERIC:14102; reactive part O-(pantetheine-4'-phosphoryl)-L-serine residue (CHEBI:64479)
- H2O [water]: CHEBI:15377; formula H2O, charge 0; SMILES O
- 3 x CO2 [carbon dioxide]: CHEBI:16526; formula CO2, charge 0; SMILES O=C=O
- 3 x CoA [coenzyme A(4−)]: CHEBI:57287; formula C21H32N7O16P3S, charge -4; SMILES CC(C)(COP(=O)([O-])OP(=O)([O-])OC[C@H]1O[C@@H](n2cnc3c(N)ncnc32)[C@H](O)[C@@H]1OP(=O)([O-])[O-])[C@@H](O)C(=O)NCCC(=O)NCCS
Reaction SMILES (left to right): *N[C@@H](COP(=O)([O-])OCC(C)(C)[C@@H](O)C(=O)NCCC(=O)NCCSC(=O)[C@@H](C)[NH3+])C(*)=O.CC(C)(COP(=O)([O-])OP(=O)([O-])OC[C@H]1O[C@@H](N2C=NC3=C2N=CN=C3N)[C@H](O)[C@@H]1OP(=O)([O-])[O-])[C@@H](O)C(=O)NCCC(=O)NCCSC(=O)CC(=O)[O-].CC(C)(COP(=O)([O-])OP(=O)([O-])OC[C@H]1O[C@@H](N2C=NC3=C2N=CN=C3N)[C@H](O)[C@@H]1OP(=O)([O-])[O-])[C@@H](O)C(=O)NCCC(=O)NCCSC(=O)CC(=O)[O-].CC(C)(COP(=O)([O-])OP(=O)([O-])OC[C@H]1O[C@@H](N2C=NC3=C2N=CN=C3N)[C@H](O)[C@@H]1OP(=O)([O-])[O-])[C@@H](O)C(=O)NCCC(=O)NCCSC(=O)CC(=O)[O-].[H+].[H+]>>C[C@H]1NC(=O)C2=C(O)/C=C(O)\C=C\21.*N[C@@H](COP(=O)([O-])OCC(C)(C)[C@@H](O)C(=O)NCCC(=O)NCCS)C(*)=O.O=C=O.O=C=O.O=C=O.CC(C)(COP(=O)([O-])OP(=O)([O-])OC[C@H]1O[C@@H](N2C=NC3=C2N=CN=C3N)[C@H](O)[C@@H]1OP(=O)([O-])[O-])[C@@H](O)C(=O)NCCC(=O)NCCS.CC(C)(COP(=O)([O-])OP(=O)([O-])OC[C@H]1O[C@@H](N2C=NC3=C2N=CN=C3N)[C@H](O)[C@@H]1OP(=O)([O-])[O-])[C@@H](O)C(=O)NCCC(=O)NCCS.CC(C)(COP(=O)([O-])OP(=O)([O-])OC[C@H]1O[C@@H](N2C=NC3=C2N=CN=C3N)[C@H](O)[C@@H]1OP(=O)([O-])[O-])[C@@H](O)C(=O)NCCC(=O)NCCS.[H]O[H]
Status: approved, chemically balanced.

Enzymes curated in Swiss-Prot (3 proteins, 3 organisms):
- Aspergillus avenaceus: aveA, Non-reducing polyketide synthase aveA (A0A5N6TQS7; physiological direction left-to-right; experimental; PMID:40387549)
- Coccidioides immitis (strain RS) (Valley fever fungus): cocB, Non-reducing polyketide synthase cocB (A0A0E1RWJ5; physiological direction left-to-right; experimental; PMID:40387549)
- Uncinocarpus reesii (strain UAMH 1704) (Gymnoascus siglerae): uncA, Non-reducing polyketide synthase uncA (C4JF72; physiological direction left-to-right; experimental; PMID:40387549)

Literature: PMID:40387549
